Tetrachlorodibenzodioxin (part 9 of 41)
Mus musculus, Comparative Toxicogenomics Database, MeSH D013749

- AHR protein promotes the reaction [Tetrachlorodibenzodioxin results in increased expression of SOCS2 protein] (PMID 15371557)
- AHR protein promotes the reaction [Tetrachlorodibenzodioxin results in increased expression of TH mRNA] (PMID 19500377)
- AHR protein promotes the reaction [Tetrachlorodibenzodioxin results in increased expression of TIPARP mRNA] (PMID 12147270, 19759094)
- AHR protein promotes the reaction [Tetrachlorodibenzodioxin results in increased expression of TMX2 mRNA] (PMID 15034205)
- AHR protein promotes the reaction [Tetrachlorodibenzodioxin results in increased expression of USP12 mRNA] (PMID 19759094)
- AHR protein results in increased susceptibility to Tetrachlorodibenzodioxin (PMID 10692565, 11006360, 15050416)
- AHR results in increased susceptibility to Tetrachlorodibenzodioxin (PMID 20570779, 26572662, 36782369)
- AHRR gene mutant form promotes the reaction [Tetrachlorodibenzodioxin promotes the reaction [AHR protein binds to CYP1A1 gene]] (PMID 24806346)
- AHRR protein inhibits the reaction [Tetrachlorodibenzodioxin results in increased expression of AHR mRNA] (PMID 18385208)
- [alpha-naphthoflavone binds to and results in decreased activity of AHR protein] inhibits the reaction [Tetrachlorodibenzodioxin results in decreased expression of IL10 protein] (PMID 17681673)
- alpha-naphthoflavone inhibits the reaction [Tetrachlorodibenzodioxin results in increased activity of AHR protein] (PMID 12644593)
- alpha-naphthoflavone inhibits the reaction [Tetrachlorodibenzodioxin results in increased localization of and results in increased activity of AHR protein] (PMID 1329656)
- Apigenin inhibits the reaction [Tetrachlorodibenzodioxin inhibits the reaction [AHR protein binds to AIP protein]] (PMID 20450880)
- Apigenin inhibits the reaction [Tetrachlorodibenzodioxin promotes the reaction [AHR protein binds to ARNT protein]] (PMID 20450880)
- Apigenin inhibits the reaction [Tetrachlorodibenzodioxin results in increased activity of AHR protein] (PMID 17869316)
- Apigenin inhibits the reaction [Tetrachlorodibenzodioxin results in increased localization of AHR protein] (PMID 20450880)
- ARNT protein promotes the reaction [Dactinomycin inhibits the reaction [Tetrachlorodibenzodioxin results in increased degradation of AHR protein]] (PMID 16226227)
- benz(a)anthracene inhibits the reaction [Tetrachlorodibenzodioxin binds to AHR protein] (PMID 3005314)
- Benzo(a)pyrene inhibits the reaction [Tetrachlorodibenzodioxin binds to AHR protein] (PMID 3005314)
- Benzoflavones inhibits the reaction [Tetrachlorodibenzodioxin results in increased activity of AHR protein] (PMID 12644593)
- benzyloxycarbonyl-isoleucyl-glutamyl(O-tert-butyl)-alanyl-leucinal inhibits the reaction [Tetrachlorodibenzodioxin results in increased degradation of AHR protein] (PMID 17445780)
- benzyloxycarbonylleucyl-leucyl-leucine aldehyde inhibits the reaction [Tetrachlorodibenzodioxin results in increased degradation of AHR protein] (PMID 10722677, 12002481, 12237327)
- benzyloxycarbonylleucyl-leucyl-leucine aldehyde inhibits the reaction [Tetrachlorodibenzodioxin results in increased degradation of and affects the localization of AHR protein] (PMID 10497241)
- beta-Naphthoflavone inhibits the reaction [Tetrachlorodibenzodioxin binds to AHR protein] (PMID 12409613, 3005314)
- [bisphenol A co-treated with Tetrachlorodibenzodioxin co-treated with 2,4,5,2',4',5'-hexachlorobiphenyl co-treated with Diethylhexyl Phthalate] affects the reaction [[Dietary Fats co-treated with Sucrose] affects the expression of AHR mRNA] (PMID 25909471)
- bisphenol A inhibits the reaction [[Tetrachlorodibenzodioxin binds to AHR protein] which results in increased expression of CYP1A1 mRNA] (PMID 11061999)
- Bucladesine affects the reaction [Tetrachlorodibenzodioxin results in increased activity of AHR protein] (PMID 15972329)
- Cacodylic Acid affects the reaction [[Tetrachlorodibenzodioxin results in increased activity of AHR protein] which results in increased expression of CYP1A1 mRNA] (PMID 28134025)
- Cacodylic Acid affects the reaction [[Tetrachlorodibenzodioxin results in increased activity of AHR protein] which results in increased expression of CYP1A1 protein] (PMID 28134025)
- chelerythrine inhibits the reaction [Tetrachlorodibenzodioxin results in increased activity of AHR protein] (PMID 15364539)
- chelerythrine inhibits the reaction [Tetrachlorodibenzodioxin results in increased localization of AHR protein] (PMID 10037446)
- CORT protein promotes the reaction [Tetrachlorodibenzodioxin binds to AHR protein] (PMID 18086832)
- CTNNB1 protein affects the reaction [[Tetrachlorodibenzodioxin results in increased activity of AHR protein] which results in increased expression of CYP1A1 mRNA] (PMID 21498875)
- Curcumin inhibits the reaction [Tetrachlorodibenzodioxin promotes the reaction [AHR protein binds to ARNT protein]] (PMID 17880909)
- Curcumin inhibits the reaction [Tetrachlorodibenzodioxin results in increased activity of [AHR protein co-treated with ARNT protein]] (PMID 17880909)
- Curcumin inhibits the reaction [Tetrachlorodibenzodioxin results in increased phosphorylation of AHR protein] (PMID 17880909)
- Curcumin promotes the reaction [Tetrachlorodibenzodioxin results in increased localization of AHR protein] (PMID 17880909)
- Cycloheximide inhibits the reaction [Tetrachlorodibenzodioxin results in increased degradation of AHR protein] (PMID 10777561, 12002481, 16226227)
- Cycloheximide promotes the reaction [Tetrachlorodibenzodioxin affects the localization of AHR protein] (PMID 10777561)
- [CYP2A5 promoter mutant form results in decreased activity of [AHR protein binds to ARNT protein]] which results in decreased susceptibility to Tetrachlorodibenzodioxin (PMID 29788535)
- Dactinomycin inhibits the reaction [Tetrachlorodibenzodioxin results in decreased expression of AHR protein] (PMID 25637755)
- Dactinomycin inhibits the reaction [Tetrachlorodibenzodioxin results in increased degradation of AHR protein] (PMID 16226227)
- Dexamethasone promotes the reaction [Tetrachlorodibenzodioxin binds to AHR protein] (PMID 18086832)
- Dichlororibofuranosylbenzimidazole inhibits the reaction [[Tetrachlorodibenzodioxin binds to and results in increased activity of AHR protein] which results in increased expression of CYP1A1 mRNA] (PMID 12917420)
- [Dietary Fats affects the susceptibility to Tetrachlorodibenzodioxin] which results in increased expression of AHR mRNA (PMID 28774668)
- [Dietary Sucrose co-treated with Dietary Fats co-treated with bisphenol A co-treated with Diethylhexyl Phthalate co-treated with Tetrachlorodibenzodioxin co-treated with 2,4,5,2',4',5'-hexachlorobiphenyl] results in decreased expression of AHR mRNA (PMID 30722647)
- Diethylhexyl Phthalate inhibits the reaction [Tetrachlorodibenzodioxin results in increased expression of AHR mRNA] (PMID 33027880)
- Emodin inhibits the reaction [Tetrachlorodibenzodioxin results in increased activity of AHR protein] (PMID 17869316)
- epigallocatechin gallate inhibits the reaction [Tetrachlorodibenzodioxin binds to AHR protein] (PMID 11853182)
- epigallocatechin gallate inhibits the reaction [Tetrachlorodibenzodioxin binds to and results in increased activity of AHR protein] (PMID 12870889)
- epigallocatechin gallate inhibits the reaction [Tetrachlorodibenzodioxin promotes the reaction [AHR protein binds to ARNT protein]] (PMID 20450880)
- epoxomicin inhibits the reaction [Tetrachlorodibenzodioxin results in increased degradation of AHR protein] (PMID 17445780)
- Estradiol inhibits the reaction [Tetrachlorodibenzodioxin binds to and results in increased activity of AHR protein] (PMID 10072167)
- flavone inhibits the reaction [Tetrachlorodibenzodioxin results in increased activity of AHR protein] (PMID 17090139)
- flavone inhibits the reaction [Tetrachlorodibenzodioxin results in increased localization of AHR protein] (PMID 20450880)
- Flavones inhibits the reaction [Tetrachlorodibenzodioxin binds to and affects the localization of AHR protein] (PMID 10101030)
- Flavones inhibits the reaction [Tetrachlorodibenzodioxin results in increased degradation of AHR protein] (PMID 10101030)
- Flavonols inhibits the reaction [Tetrachlorodibenzodioxin results in increased activity of AHR protein] (PMID 17090139)
- galangin affects the reaction [Tetrachlorodibenzodioxin results in increased activity of AHR protein] (PMID 20435555)
- galangin inhibits the reaction [Tetrachlorodibenzodioxin affects the localization of AHR protein] (PMID 10953044)
- galangin inhibits the reaction [Tetrachlorodibenzodioxin results in increased activity of AHR protein] (PMID 17090139)
- galangin inhibits the reaction [Tetrachlorodibenzodioxin results in increased localization of AHR protein] (PMID 20450880)
- gallocatechol inhibits the reaction [Tetrachlorodibenzodioxin binds to and results in increased activity of AHR protein] (PMID 12870889)
- gallocatechol inhibits the reaction [Tetrachlorodibenzodioxin results in increased activity of AHR protein] (PMID 17090139)
- geldanamycin inhibits the reaction [Tetrachlorodibenzodioxin promotes the reaction [CSK protein binds to AHR protein]] (PMID 9664232)
- Halogenated Diphenyl Ethers inhibits the reaction [Tetrachlorodibenzodioxin binds to and results in increased activity of AHR protein] (PMID 15456928)
- Harmine inhibits the reaction [Tetrachlorodibenzodioxin binds to AHR protein] (PMID 22001777)
- harmol inhibits the reaction [Tetrachlorodibenzodioxin binds to AHR protein] (PMID 22001777)
- hexabrominated diphenyl ether 153 inhibits the reaction [Tetrachlorodibenzodioxin results in increased activity of AHR protein] (PMID 16601081)
- hexabromodiphenyl ether 154 inhibits the reaction [Tetrachlorodibenzodioxin results in increased activity of AHR protein] (PMID 16601081)
- Indoles analog inhibits the reaction [Tetrachlorodibenzodioxin binds to AHR protein] (PMID 26001051)
- Iron-Dextran Complex affects the reaction [AHR affects the susceptibility to Tetrachlorodibenzodioxin] (PMID 9443932)
- JDP2 protein affects the reaction [Tetrachlorodibenzodioxin results in increased expression of AHR mRNA] (PMID 33723743)
- kaempferol inhibits the reaction [Tetrachlorodibenzodioxin inhibits the reaction [AHR protein binds to AIP protein]] (PMID 20450880)
- kaempferol inhibits the reaction [Tetrachlorodibenzodioxin promotes the reaction [AHR protein binds to ARNT protein]] (PMID 20450880)
- kaempferol inhibits the reaction [Tetrachlorodibenzodioxin results in increased localization of AHR protein] (PMID 20450880)
- lactacystin inhibits the reaction [Tetrachlorodibenzodioxin results in increased degradation of AHR protein] (PMID 10722677, 17445780)
- leptomycin B inhibits the reaction [Tetrachlorodibenzodioxin results in increased degradation of AHR protein] (PMID 10497241)
- Lipopolysaccharides promotes the reaction [Tetrachlorodibenzodioxin promotes the reaction [AHR protein binds to IGH enhancer]] (PMID 26377645)
- Lipopolysaccharides promotes the reaction [Tetrachlorodibenzodioxin promotes the reaction [AHR protein binds to IL22 promoter]] (PMID 35295139)
- Luteolin inhibits the reaction [Tetrachlorodibenzodioxin results in increased localization of AHR protein] (PMID 20450880)
- MACROD1 protein inhibits the reaction [[TIPARP protein results in increased ADP-ribosylation of and results in decreased activity of AHR protein] which results in decreased susceptibility to Tetrachlorodibenzodioxin] (PMID 25975270)
- MAP2K1 protein promotes the reaction [Tetrachlorodibenzodioxin promotes the reaction [AHR protein modified form binds to ARNT protein modified form]] (PMID 20450880)
- MAP2K1 protein promotes the reaction [Tetrachlorodibenzodioxin results in increased activity of AHR protein] (PMID 12213569)
- MAP2K1 protein promotes the reaction [Tetrachlorodibenzodioxin results in increased activity of [AHR protein modified form co-treated with ARNT protein modified form]] (PMID 20450880)
- MAP2K2 protein promotes the reaction [Tetrachlorodibenzodioxin promotes the reaction [AHR protein modified form binds to ARNT protein modified form]] (PMID 20450880)
- MAP2K2 protein promotes the reaction [Tetrachlorodibenzodioxin results in increased activity of [AHR protein modified form co-treated with ARNT protein modified form]] (PMID 20450880)
- MAPK1 protein promotes the reaction [Tetrachlorodibenzodioxin results in increased activity of AHR protein] (PMID 12213569)
- MAPK3 protein promotes the reaction [Tetrachlorodibenzodioxin results in increased activity of AHR protein] (PMID 12213569)
- Melanins inhibits the reaction [Tetrachlorodibenzodioxin results in increased activity of AHR protein] (PMID 17077530)
- Methoxsalen inhibits the reaction [Tetrachlorodibenzodioxin promotes the reaction [AHR protein binds to CYP1A1 enhancer]] (PMID 7702611)
- Methoxychlor inhibits the reaction [Tetrachlorodibenzodioxin promotes the reaction [AHR protein binds to CYP1A1 enhancer]] (PMID 17654248)
- Methylcholanthrene inhibits the reaction [Tetrachlorodibenzodioxin binds to AHR protein] (PMID 3005314)
- Methylcholanthrene inhibits the reaction [Tetrachlorodibenzodioxin results in increased activity of [SRC protein binds to AHR protein]] (PMID 8937476)
- Mifepristone inhibits the reaction [Dexamethasone promotes the reaction [Tetrachlorodibenzodioxin binds to AHR protein]] (PMID 18086832)
- N-(2-(3H-indol-3-yl)ethyl)-9-isopropyl-2-(5-methyl-3-pyridyl)purin-6-amine inhibits the reaction [Tetrachlorodibenzodioxin results in increased expression of AHR mRNA] (PMID 21493753)
- naringenin inhibits the reaction [Tetrachlorodibenzodioxin promotes the reaction [AHR protein binds to ARNT protein]] (PMID 20450880)
- NCOR2 protein promotes the reaction [Tetrachlorodibenzodioxin promotes the reaction [AHR protein results in increased expression of CYP1A1 mRNA]] (PMID 12139968)
- omeprazole sulfide inhibits the reaction [Tetrachlorodibenzodioxin affects the localization of AHR protein] (PMID 16109480)
- omeprazole sulfide inhibits the reaction [Tetrachlorodibenzodioxin results in increased activity of AHR protein] (PMID 16109480)
- omeprazole sulfide inhibits the reaction [Tetrachlorodibenzodioxin results in increased degradation of AHR protein] (PMID 16109480)
- pentabrominated diphenyl ether 100 inhibits the reaction [Tetrachlorodibenzodioxin results in increased activity of AHR protein] (PMID 16601081)
- Plant Extracts inhibits the reaction [Tetrachlorodibenzodioxin binds to AHR protein] (PMID 11853182)
- Puromycin inhibits the reaction [Tetrachlorodibenzodioxin results in increased degradation of AHR protein] (PMID 10777561)
- Quercetin inhibits the reaction [Tetrachlorodibenzodioxin results in increased activity of AHR protein] (PMID 17869316)
- tamarixetin inhibits the reaction [Tetrachlorodibenzodioxin results in increased activity of AHR protein] (PMID 17090139)
- Tea inhibits the reaction [Tetrachlorodibenzodioxin binds to AHR protein] (PMID 11853182)
- Tea inhibits the reaction [Tetrachlorodibenzodioxin results in increased activity of AHR protein] (PMID 17077530)
- Tetrachlorodibenzodioxin affects the localization of and results in increased activity of AHR protein (PMID 23999131, 25265996)
- Tetrachlorodibenzodioxin affects the localization of and results in increased degradation of AHR protein (PMID 10497241)
- Tetrachlorodibenzodioxin affects the reaction [AHR protein binds to ALDH3A1 promoter] (PMID 19654925)
- Tetrachlorodibenzodioxin affects the reaction [AHR protein binds to APP promoter] (PMID 19654925)
- Tetrachlorodibenzodioxin affects the reaction [AHR protein binds to AVP promoter] (PMID 19654925)
- Tetrachlorodibenzodioxin affects the reaction [AHR protein binds to CCN1 promoter] (PMID 19654925)
- Tetrachlorodibenzodioxin affects the reaction [AHR protein binds to CDH4 promoter] (PMID 19654925)
- Tetrachlorodibenzodioxin affects the reaction [AHR protein binds to CNMD promoter] (PMID 19654925)
- Tetrachlorodibenzodioxin affects the reaction [AHR protein binds to FGFR3 promoter] (PMID 19654925)
- Tetrachlorodibenzodioxin affects the reaction [AHR protein binds to FLT1 promoter] (PMID 19654925)
- Tetrachlorodibenzodioxin affects the reaction [AHR protein binds to FOXB1 promoter] (PMID 19654925)
- Tetrachlorodibenzodioxin affects the reaction [AHR protein binds to FOXC2 promoter] (PMID 19654925)
- Tetrachlorodibenzodioxin affects the reaction [AHR protein binds to GBX2 promoter] (PMID 19654925)
- Tetrachlorodibenzodioxin affects the reaction [AHR protein binds to GMCL1 promoter] (PMID 19654925)
- Tetrachlorodibenzodioxin affects the reaction [AHR protein binds to HOXA4 promoter] (PMID 19654925)
- Tetrachlorodibenzodioxin affects the reaction [AHR protein binds to HPRT1 promoter] (PMID 19654925)
- Tetrachlorodibenzodioxin affects the reaction [AHR protein binds to ITGB5 promoter] (PMID 19654925)
- Tetrachlorodibenzodioxin affects the reaction [AHR protein binds to MAPK7 promoter] (PMID 19654925)
- Tetrachlorodibenzodioxin affects the reaction [AHR protein binds to NPAS4 promoter] (PMID 19654925)
- Tetrachlorodibenzodioxin affects the reaction [AHR protein binds to NR2F1 promoter] (PMID 19654925)
- Tetrachlorodibenzodioxin affects the reaction [AHR protein binds to PAX4 promoter] (PMID 19654925)
- Tetrachlorodibenzodioxin affects the reaction [AHR protein binds to PIK3R1 promoter] (PMID 19654925)
- Tetrachlorodibenzodioxin affects the reaction [AHR protein binds to PLCD1 promoter] (PMID 19654925)
- Tetrachlorodibenzodioxin affects the reaction [AHR protein binds to PROX1 promoter] (PMID 19654925)
- Tetrachlorodibenzodioxin affects the reaction [AHR protein binds to SERTAD2 promoter] (PMID 19654925)
- Tetrachlorodibenzodioxin affects the reaction [AHR protein binds to SLIT2 promoter] (PMID 19654925)
- Tetrachlorodibenzodioxin affects the reaction [AHR protein binds to SUPT4H1 promoter] (PMID 19654925)
- Tetrachlorodibenzodioxin affects the reaction [AHR protein binds to TGIF2 promoter] (PMID 19654925)
- Tetrachlorodibenzodioxin affects the reaction [AHR protein binds to TIEG3 promoter] (PMID 19654925)
- Tetrachlorodibenzodioxin affects the reaction [AHR protein binds to WNT4 promoter] (PMID 19654925)
- Tetrachlorodibenzodioxin affects the reaction [AHR protein binds to WNT9A promoter] (PMID 19654925)
- [Tetrachlorodibenzodioxin binds to [AHR protein binds to ARNT protein]] which results in increased expression of CYP2A5 mRNA (PMID 15657367)
- [Tetrachlorodibenzodioxin binds to AHR protein] which binds to and affects the folding of CYP1A1 enhancer (PMID 2156826)
- [Tetrachlorodibenzodioxin binds to AHR protein] which binds to CDKN1A promoter (PMID 14718646)
- [Tetrachlorodibenzodioxin binds to AHR protein] which binds to CYP1A1 enhancer (PMID 2550446, 2553691)
- [Tetrachlorodibenzodioxin binds to AHR protein] which binds to FAS promoter (PMID 14718646)
- [Tetrachlorodibenzodioxin binds to AHR protein] which binds to PTGS2 promoter (PMID 15213229)
- [[Tetrachlorodibenzodioxin binds to AHR protein] which binds to PTGS2 promoter] which results in increased expression of PTGS2 mRNA (PMID 15213229)
- [Tetrachlorodibenzodioxin binds to AHR protein] which binds to TNFSF14 promoter (PMID 14718646)
- [Tetrachlorodibenzodioxin binds to AHR protein] which results in decreased expression of ANPEP mRNA (PMID 16214954)
- [Tetrachlorodibenzodioxin binds to AHR protein] which results in decreased expression of ASL mRNA (PMID 16214954)
- [Tetrachlorodibenzodioxin binds to AHR protein] which results in decreased expression of ATP1B1 mRNA (PMID 16214954)
- [Tetrachlorodibenzodioxin binds to AHR protein] which results in decreased expression of ATP2B1 mRNA (PMID 16214954)
- [Tetrachlorodibenzodioxin binds to AHR protein] which results in decreased expression of BAIAP2L1 mRNA (PMID 16214954)
- [Tetrachlorodibenzodioxin binds to AHR protein] which results in decreased expression of CAMK2N1 mRNA (PMID 16214954)
- [Tetrachlorodibenzodioxin binds to AHR protein] which results in decreased expression of CBS mRNA (PMID 16214954)
- [Tetrachlorodibenzodioxin binds to AHR protein] which results in decreased expression of CLEC14A mRNA (PMID 16214954)
- [Tetrachlorodibenzodioxin binds to AHR protein] which results in decreased expression of CLEC4G mRNA (PMID 16214954)
- [Tetrachlorodibenzodioxin binds to AHR protein] which results in decreased expression of CMTM8 mRNA (PMID 16214954)
- [Tetrachlorodibenzodioxin binds to AHR protein] which results in decreased expression of CPN2 mRNA (PMID 16214954)
- [Tetrachlorodibenzodioxin binds to AHR protein] which results in decreased expression of CPS1 mRNA (PMID 16214954)
- [Tetrachlorodibenzodioxin binds to AHR protein] which results in decreased expression of CXCL12 mRNA (PMID 16214954)
- [Tetrachlorodibenzodioxin binds to AHR protein] which results in decreased expression of CYP3A11 mRNA (PMID 16214954)
- [Tetrachlorodibenzodioxin binds to AHR protein] which results in decreased expression of CYP3A13 mRNA (PMID 16214954)
- [Tetrachlorodibenzodioxin binds to AHR protein] which results in decreased expression of CYP4F15 mRNA (PMID 16214954)
- [Tetrachlorodibenzodioxin binds to AHR protein] which results in decreased expression of CYTH1 mRNA (PMID 16214954)
- [Tetrachlorodibenzodioxin binds to AHR protein] which results in decreased expression of DACT2 mRNA (PMID 16214954)
- [Tetrachlorodibenzodioxin binds to AHR protein] which results in decreased expression of DCAF11 mRNA (PMID 16214954)
- [Tetrachlorodibenzodioxin binds to AHR protein] which results in decreased expression of DEGS1 mRNA (PMID 16214954)
- [Tetrachlorodibenzodioxin binds to AHR protein] which results in decreased expression of E2F8 mRNA (PMID 16214954)
- [Tetrachlorodibenzodioxin binds to AHR protein] which results in decreased expression of EDEM1 mRNA (PMID 16214954)
- [Tetrachlorodibenzodioxin binds to AHR protein] which results in decreased expression of ELOVL2 mRNA (PMID 16214954)
- [Tetrachlorodibenzodioxin binds to AHR protein] which results in decreased expression of ENHO mRNA (PMID 16214954)
- [Tetrachlorodibenzodioxin binds to AHR protein] which results in decreased expression of FADS2 mRNA (PMID 16214954)
- [Tetrachlorodibenzodioxin binds to AHR protein] which results in decreased expression of FAM20C mRNA (PMID 16214954)
- [Tetrachlorodibenzodioxin binds to AHR protein] which results in decreased expression of FGB mRNA (PMID 16214954)
- [Tetrachlorodibenzodioxin binds to AHR protein] which results in decreased expression of FGG mRNA (PMID 16214954)
- [Tetrachlorodibenzodioxin binds to AHR protein] which results in decreased expression of GAS2 mRNA (PMID 16214954)
- [Tetrachlorodibenzodioxin binds to AHR protein] which results in decreased expression of GFRA1 mRNA (PMID 16214954)
- [Tetrachlorodibenzodioxin binds to AHR protein] which results in decreased expression of GNMT mRNA (PMID 16214954)
- [Tetrachlorodibenzodioxin binds to AHR protein] which results in decreased expression of GPAT4 mRNA (PMID 16214954)
- [Tetrachlorodibenzodioxin binds to AHR protein] which results in decreased expression of HGD mRNA (PMID 16214954)
- [Tetrachlorodibenzodioxin binds to AHR protein] which results in decreased expression of HIP1R mRNA (PMID 16214954)
- [Tetrachlorodibenzodioxin binds to AHR protein] which results in decreased expression of HS3ST3B1 mRNA (PMID 16214954)
- [Tetrachlorodibenzodioxin binds to AHR protein] which results in decreased expression of HSD3B2 mRNA (PMID 16214954)
- [Tetrachlorodibenzodioxin binds to AHR protein] which results in decreased expression of IGF1 mRNA (PMID 16214954)
- [Tetrachlorodibenzodioxin binds to AHR protein] which results in decreased expression of INSIG2 mRNA (PMID 16214954)
- [Tetrachlorodibenzodioxin binds to AHR protein] which results in decreased expression of ITGA5 mRNA (PMID 16214954)
- [Tetrachlorodibenzodioxin binds to AHR protein] which results in decreased expression of IVNS1ABP mRNA (PMID 16214954)
- [Tetrachlorodibenzodioxin binds to AHR protein] which results in decreased expression of KYAT1 mRNA (PMID 16214954)
- [Tetrachlorodibenzodioxin binds to AHR protein] which results in decreased expression of KYNU mRNA (PMID 16214954)
- [Tetrachlorodibenzodioxin binds to AHR protein] which results in decreased expression of LASP1 mRNA (PMID 16214954)
- [Tetrachlorodibenzodioxin binds to AHR protein] which results in decreased expression of LBP mRNA (PMID 16214954)
- [Tetrachlorodibenzodioxin binds to AHR protein] which results in decreased expression of MAN2A1 mRNA (PMID 16214954)
- [Tetrachlorodibenzodioxin binds to AHR protein] which results in decreased expression of MINDY3 mRNA (PMID 16214954)
- [Tetrachlorodibenzodioxin binds to AHR protein] which results in decreased expression of NAP1L1 mRNA (PMID 16214954)
- [Tetrachlorodibenzodioxin binds to AHR protein] which results in decreased expression of NAT8F1 mRNA (PMID 16214954)
- [Tetrachlorodibenzodioxin binds to AHR protein] which results in decreased expression of ORMDL3 mRNA (PMID 16214954)
- [Tetrachlorodibenzodioxin binds to AHR protein] which results in decreased expression of OSBPL9 mRNA (PMID 16214954)
- [Tetrachlorodibenzodioxin binds to AHR protein] which results in decreased expression of PAH mRNA (PMID 16214954)
- [Tetrachlorodibenzodioxin binds to AHR protein] which results in decreased expression of PCK1 mRNA (PMID 16214954)
- [Tetrachlorodibenzodioxin binds to AHR protein] which results in decreased expression of PDE4B mRNA (PMID 16214954)
- [Tetrachlorodibenzodioxin binds to AHR protein] which results in decreased expression of PGLYRP2 mRNA (PMID 16214954)
- [Tetrachlorodibenzodioxin binds to AHR protein] which results in decreased expression of PLXNA2 mRNA (PMID 16214954)
- [Tetrachlorodibenzodioxin binds to AHR protein] which results in decreased expression of PROS1 mRNA (PMID 16214954)
- [Tetrachlorodibenzodioxin binds to AHR protein] which results in decreased expression of PRR16 mRNA (PMID 16214954)
- [Tetrachlorodibenzodioxin binds to AHR protein] which results in decreased expression of RABEP2 mRNA (PMID 16214954)
- [Tetrachlorodibenzodioxin binds to AHR protein] which results in decreased expression of RDH9 mRNA (PMID 16214954)
- [Tetrachlorodibenzodioxin binds to AHR protein] which results in decreased expression of RGS5 mRNA (PMID 16214954)
- [Tetrachlorodibenzodioxin binds to AHR protein] which results in decreased expression of SDC1 mRNA (PMID 16214954)
- [Tetrachlorodibenzodioxin binds to AHR protein] which results in decreased expression of SDSL mRNA (PMID 16214954)
- [Tetrachlorodibenzodioxin binds to AHR protein] which results in decreased expression of SDS mRNA (PMID 16214954)
- [Tetrachlorodibenzodioxin binds to AHR protein] which results in decreased expression of SERPINA12 mRNA (PMID 16214954)
- [Tetrachlorodibenzodioxin binds to AHR protein] which results in decreased expression of SHB mRNA (PMID 16214954)
- [Tetrachlorodibenzodioxin binds to AHR protein] which results in decreased expression of SHLD2 mRNA (PMID 16214954)
- [Tetrachlorodibenzodioxin binds to AHR protein] which results in decreased expression of SLC16A10 mRNA (PMID 16214954)
- [Tetrachlorodibenzodioxin binds to AHR protein] which results in decreased expression of SLC17A2 mRNA (PMID 16214954)
- [Tetrachlorodibenzodioxin binds to AHR protein] which results in decreased expression of SLC38A4 mRNA (PMID 16214954)
- [Tetrachlorodibenzodioxin binds to AHR protein] which results in decreased expression of SLC39A14 mRNA (PMID 16214954)
- [Tetrachlorodibenzodioxin binds to AHR protein] which results in decreased expression of SLC40A1 mRNA (PMID 16214954)
- [Tetrachlorodibenzodioxin binds to AHR protein] which results in decreased expression of SLC6A13 mRNA (PMID 16214954)
- [Tetrachlorodibenzodioxin binds to AHR protein] which results in decreased expression of SPIN1 mRNA (PMID 16214954)
- [Tetrachlorodibenzodioxin binds to AHR protein] which results in decreased expression of STEAP4 mRNA (PMID 16214954)
- [Tetrachlorodibenzodioxin binds to AHR protein] which results in decreased expression of SUOX mRNA (PMID 16214954)
- [Tetrachlorodibenzodioxin binds to AHR protein] which results in decreased expression of TK1 mRNA (PMID 16214954)
- [Tetrachlorodibenzodioxin binds to AHR protein] which results in decreased expression of TMEM254 mRNA (PMID 16214954)
- [Tetrachlorodibenzodioxin binds to AHR protein] which results in decreased expression of TPST1 mRNA (PMID 16214954)
- [Tetrachlorodibenzodioxin binds to AHR protein] which results in decreased expression of VEGFB mRNA (PMID 16214954)
- [Tetrachlorodibenzodioxin binds to AHR protein] which results in decreased expression of ZAP70 mRNA (PMID 16214954)
- [Tetrachlorodibenzodioxin binds to AHR protein] which results in decreased expression of ZFPM1 mRNA (PMID 16214954)
- [Tetrachlorodibenzodioxin binds to AHR protein] which results in decreased expression of ZMYND19 mRNA (PMID 16214954)
- [Tetrachlorodibenzodioxin binds to AHR protein] which results in increased expression of AHRR mRNA (PMID 16214954)
- [Tetrachlorodibenzodioxin binds to AHR protein] which results in increased expression of AKR1A1 mRNA (PMID 16214954)
- [Tetrachlorodibenzodioxin binds to AHR protein] which results in increased expression of ALDH16A1 mRNA (PMID 16214954)
- [Tetrachlorodibenzodioxin binds to AHR protein] which results in increased expression of ALDH1A7 mRNA (PMID 16214954)
- [Tetrachlorodibenzodioxin binds to AHR protein] which results in increased expression of AMOT mRNA (PMID 16214954)
- [Tetrachlorodibenzodioxin binds to AHR protein] which results in increased expression of ANAPC5 mRNA (PMID 16214954)
